Pathway figure: Cyclic AMP elevation leads to induction of the SOCS-3 gene in VECs
Paper: Regulation of the inflammatory response of vascular endothelial cells by EPAC1. Euan Parnell, et al. Br J Pharmacol. 2012 May;166(2):434-446. PMC3417478, F1
Possible Homo sapiens genes, matched automatically to the figure's text: SOCS3, STAT3, SP3

Caption: Cyclic AMP elevation leads to induction of the SOCS-3 gene in VECs. Cyclic AMP elevation following stimulation of adenosine or prostaglandin receptors in VECs leads to activation of the ERK and JNK MAP kinase pathways independently of the classical PKA route of cyclic AMP signalling. Activation of the ERK cascade leads to the phosphorylation and activation of C/EBPβ, STAT3 and SP3 transcription factors whereas activation of the JNK pathway leads to the phosphorylation and activation of c-Jun (SJ Yarwood, unpubl. obs.). Full activation of C/EBPβ requires activation of the cyclic AMP GEF, EPAC1, and is dependent on phospholipase Cε (PLCε) protein kinase Cα (PKCα) (; ). Activation of ERK by cyclic AMP requires PKC isoforms, η and ε. It is currently not known how cyclic AMP elevation leads to the activation of JNK MAP kinase. All the transcription factors indicated are required for full induction of the SOCS-3 gene by cyclic AMP and are targets for either acetylation (ac), which promotes activation, or methylation (me), which inhibits activation, on the indicated lysine residues (; ; ; ).
